sep00010 in Staphylococcus epidermidis ATCC 12228
Subsystem of Genome-scale metabolic model of Staphylococcus epidermidis ATCC 12228 (BioModels MODEL2012220002), a genome-scale metabolic model of Staphylococcus epidermidis ATCC 12228. It holds 25 reactions and 42 genes.

- CoA + NAD+ + R Acetoin => Acetaldehyde + Acetyl-CoA + H+ + NADH in the cytosol. Acetoin dehydrogenase, encoded by NP_763809.1 and NP_763810.1 and NP_763811.1 and NP_763920.1.
- Acetaldehyde + CoA + NAD+ <=> Acetyl-CoA + H+ + NADH in the cytosol. Acetaldehyde dehydrogenase (acetylating) (EC 1.2.1.10), encoded by NP_764061.1.
- Ethanol + NAD+ <=> Acetaldehyde + H+ + NADH in the cytosol. Alcohol dehydrogenase (ethanol) (EC 1.1.1.1, 1.1.1.71), encoded by NP_763930.1.
- Acetaldehyde + H2O + NAD+ => Acetate + 2 H+ + NADH in the cytosol. Aldehyde dehydrogenase (acetaldehyde, NAD) (EC 1.2.1.3, 1.2.1.5), encoded by NP_765158.1 and NP_765626.1.
- Acetate + ATP + CoA => Acetyl-CoA + AMP + Diphosphate in the cytosol. Acetyl-CoA synthetase (EC 6.2.1.1), encoded by NP_765716.1.
- D-Glycerate 2-phosphate <=> H2O + Phosphoenolpyruvate in the cytosol. Enolase (EC 4.2.1.11), encoded by NP_764116.1.
- Phosphoenolpyruvate [cytosol] + D-Glucose [extracellular space] => D-Glucose 6-phosphate [cytosol] + Pyruvate [cytosol]. D-glucose transport via PEP:Pyr PTS, encoded by (NP_764336.1 and NP_764337.1) or (NP_764670.1 and NP_765657.1).
- D-Glucose 6-phosphate <=> D-Fructose 6-phosphate in the cytosol. Glucose-6-phosphate isomerase (EC 5.3.1.9), encoded by NP_764213.1.
- L-Lactate + NAD+ <=> H+ + NADH + Pyruvate in the cytosol. L-lactate dehydrogenase (EC 1.1.1.27), encoded by NP_765700.1.
- CoA + NAD+ + Pyruvate => Acetyl-CoA + CO2 + NADH in the cytosol. Pyruvate dehydrogenase (EC 1.2.1.-, 1.2.1.51, 1.2.4.1, 1.8.1.4, 2.3.1.12), encoded by (NP_763632.1 and NP_764346.1) or (NP_764347.1 and NP_764348.1 and NP_764349.1).
- ATP + Phosphate + Pyruvate => AMP + H+ + Phosphoenolpyruvate + Diphosphate in the cytosol. Pyruvate,phosphate dikinase. (EC 2.7.9.1), encoded by NP_765715.1.
- ADP + H+ + Phosphoenolpyruvate => ATP + Pyruvate in the cytosol. Pyruvate kinase (EC 2.7.1.40), encoded by NP_764928.1.
- D-Fructose 1,6-bisphosphate <=> Dihydroxyacetone phosphate + Glyceraldehyde 3-phosphate in the cytosol. Fructose-bisphosphate aldolase (EC 4.1.2.13), encoded by NP_765278.1 or NP_765711.1.
- Dihydroxyacetone phosphate <=> Glyceraldehyde 3-phosphate in the cytosol. Triose-phosphate isomerase (EC 5.3.1.1), encoded by NP_764114.1.
- Glyceraldehyde 3-phosphate + NAD+ + Phosphate <=> 3-Phospho-D-glyceroyl phosphate + H+ + NADH in the cytosol. Glyceraldehyde-3-phosphate dehydrogenase (EC 1.2.1.12, 1.2.1.59), encoded by NP_764112.1 or NP_764916.1.
- 3-Phospho-D-glycerate + ATP <=> 3-Phospho-D-glyceroyl phosphate + ADP in the cytosol. Phosphoglycerate kinase (EC 2.7.2.3), encoded by NP_764113.1.
- D-Fructose 1,6-bisphosphate + H2O => D-Fructose 6-phosphate + Phosphate in the cytosol. Fructose-bisphosphatase (EC 3.1.3.11), encoded by NP_765618.1.
- NAD+ + Dihydrolipolprotein H2S2X => H+ + NADH + Lipoylprotein S2X in the cytosol. Glycine-cleavage complex (EC 1.8.1.4), encoded by NP_764349.1 or NP_764754.1.
- ATP + D-Glucose => ADP + D-Glucose 6-phosphate + H+ in the cytosol. Hexokinase (D-glucose:ATP) (EC 2.7.1.1, 2.7.1.2), encoded by NP_764788.1.
- 2-Oxoglutarate + CoA + Oxidized ferredoxin => H+ + CO2 + Succinyl-CoA + Reduced ferredoxin in the cytosol. 2-oxoglutarate synthase (rev) (EC 1.2.7.3), encoded by NP_764522.1 and NP_764523.1.
- NAD+ + Dihydrolipoamide => H+ + NADH + Lipoamide in the cytosol. Pyruvate dehydrogenase (dihydrolipoamide dehydrogenase) reversible (EC 1.8.1.-, 1.8.1.4), encoded by NP_764349.1 or NP_764754.1.
- D-Glycerate 2-phosphate <=> 3-Phospho-D-glycerate in the cytosol. Phosphoglycerate mutase (EC 5.4.2.1, 5.4.2.11, 5.4.2.12), encoded by NP_764115.1 or NP_764142.1 or NP_765550.1 or NP_765701.1 or NP_765919.1.
- D-Mannose 1-phosphate <=> D-Mannose 6-phosphate in the cytosol. Phosphomannomutase (EC 5.4.2.8), encoded by NP_765597.1.
- ATP + Oxaloacetate => ADP + CO2 + Phosphoenolpyruvate in the cytosol. Phosphoenolpyruvate carboxykinase (EC 4.1.1.49), encoded by NP_765014.1.
- H2O + NADP+ + Succinic semialdehyde => 2 H+ + NADPH + Succinate in the cytosol. Succinate-semialdehyde dehydrogenase (NADP) (EC 1.2.1.16, 1.2.1.79), encoded by NP_765275.1.